One subsystem of Islam2010_Dehalococcoides_Metabolism (BioModels MODEL1011080003), a genome-scale metabolic model of Dehalococcoides: 83 reactions and 56 genes.

- AMP + ATP <-> 2 ADP in the cytosol. adenylate kinase (EC 2.7.4.3), encoded by 111.
- AMP + GTP <-> ADP + GDP in the cytosol. guanylate kinase aMPgTP (EC 2.7.4.8), encoded by 111.
- AMP + ITP <-> ADP + IDP in the cytosol. adentylate kinase ITP, encoded by 111.
- ATP -> cAMP + Diphosphate in the cytosol. adenylate cyclase (EC 4.6.1.1), encoded by 152.
- Adenosine + ATP -> ADP + AMP + H in the cytosol. adenosine kinase (EC 2.7.1.20), encoded by 111.
- ADPribose + H2O -> AMP + 2 H + alpha D Ribose 5 phosphate in the cytosol. ADPribose diphosphatase (EC 3.6.1.13), encoded by 99.
- ATP + alpha D Ribose 5 phosphate <-> AMP + H + 5 Phospho alpha D ribose 1 diphosphate in the cytosol. phosphoribosylpyrophosphate synthetase (EC 2.7.6.1), encoded by 86.
- Adenine + 5 Phospho alpha D ribose 1 diphosphate -> AMP + Diphosphate in the cytosol. adenine phosphoribosyltransferase (EC 2.4.2.7), encoded by 311.
- L Glutamine + H2O + 5 Phospho alpha D ribose 1 diphosphate -> L Glutamate + Diphosphate + 5 Phospho beta D ribosylamine in the cytosol. glutamine phosphoribosyldiphosphate amidotransferase (EC 2.4.2.14), encoded by 367.
- 2 ATP + L Glutamine + H2O + Bicarbonate <-> 2 ADP + Carbamoyl phosphate + L Glutamate + 2 H + Phosphate in the cytosol. carbamoyl phosphate synthase glutamine hydrolysing (EC 6.3.5.5), encoded by 316 and 317.
- L Aspartate + Carbamoyl phosphate -> N Carbamoyl L aspartate + H + Phosphate in the cytosol. aspartate carbamoyltransferase (EC 2.1.3.2), encoded by 314.
- S Dihydroorotate + H2O <-> N Carbamoyl L aspartate + H in the cytosol. dihydroorotase (EC 3.5.2.3), encoded by 315.
- ATP + Glycine + 5 Phospho beta D ribosylamine -> ADP + N1 5 Phospho D ribosyl glycinamide + H + Phosphate in the cytosol. phosphoribosylglycinamide synthetase (EC 6.3.4.13), encoded by 226.
- 10 Formyltetrahydrofolate + N1 5 Phospho D ribosyl glycinamide <-> N2 Formyl N1 5 phospho D ribosyl glycinamide + H + 5 6 7 8 Tetrahydrofolate in the cytosol. phosphoribosylglycinamide formyltransferase (EC 2.1.2.2), encoded by 329 or 179.
- ATP + N2 Formyl N1 5 phospho D ribosyl glycinamide + L Glutamine + H2O -> ADP + 2 Formamido N1 5 phospho D ribosyl acetamidine + L Glutamate + 2 H + Phosphate in the cytosol. phosphoribosylformylglycinamidine synthase (EC 6.3.5.3), encoded by 63 and 62.
- ATP + 2 Formamido N1 5 phospho D ribosyl acetamidine -> ADP + 5 amino 1 5 phospho D ribosyl imidazole + H + Phosphate in the cytosol. phosphoribosylaminoimidazole synthetase (EC 6.3.3.1), encoded by 368.
- 5 amino 1 5 phospho D ribosyl imidazole + CO2 -> 5 amino 1 5 phospho D ribosyl imidazole 4 carboxylate + H in the cytosol. phosphoribosylaminoimidazole carboxylase (EC 4.1.1.21), encoded by 227.
- 5 amino 1 5 phospho D ribosyl imidazole 4 carboxylate + L Aspartate + ATP <-> S 2 5 Amino 1 5 phospho D ribosyl imidazole 4 carboxamidosuccinate + ADP + H + Phosphate in the cytosol. phosphoribosylaminoimidazolesuccinocarboxamide synthase (EC 6.3.2.6), encoded by 229.
- S 2 5 Amino 1 5 phospho D ribosyl imidazole 4 carboxamidosuccinate -> 5 Amino 1 5 Phospho D ribosyl imidazole 4 carboxamide + Fumarate in the cytosol. adenylosuccinate lyase (EC 4.3.2.2), encoded by 228.
- 10 Formyltetrahydrofolate + 5 Amino 1 5 Phospho D ribosyl imidazole 4 carboxamide <-> 5 Formamido 1 5 phospho D ribosyl imidazole 4 carboxamide + 5 6 7 8 Tetrahydrofolate in the cytosol. phosphoribosylaminoimidazolecarboxamide formyltransferase (EC 2.1.2.3), encoded by 369.
- 5 Formamido 1 5 phospho D ribosyl imidazole 4 carboxamide -> H2O + IMP in the cytosol. IMP cyclohydrolase (EC 3.5.4.10), encoded by 369.
- L Aspartate + GTP + IMP -> N6 1 2 Dicarboxyethyl AMP + GDP + 2 H + Phosphate in the cytosol. adenylosuccinate synthetase (EC 6.3.4.4), encoded by 278.
- N6 1 2 Dicarboxyethyl AMP -> AMP + Fumarate in the cytosol. adenylosuccinate lyase (EC 4.3.2.2), encoded by 228.
- H2O + IMP + NAD+ -> H + Nicotinamide adenine dinucleotide reduced + Xanthosine 5 phosphate in the cytosol. IMP dehydrogenase (EC 1.1.1.205), encoded by 65.
- ATP + L Glutamine + H2O + Xanthosine 5 phosphate -> AMP + L Glutamate + GMP + 2 H + Diphosphate in the cytosol. GMP synthase glutamine hydrolysing (EC 6.3.5.2), encoded by 225.
- GMP + 2 H + Nicotinamide adenine dinucleotide phosphate reduced -> IMP + NADP+ + Ammonium in the cytosol. GMP reductase (EC 1.7.1.7), encoded by 65.
- Guanine + 5 Phospho alpha D ribose 1 diphosphate -> GMP + Diphosphate in the cytosol. guanine phosphoribosyltransferase (EC 2.4.2.22, 2.4.2.7, 2.4.2.8), encoded by 196 or 209.
- Hypoxanthine + 5 Phospho alpha D ribose 1 diphosphate -> IMP + Diphosphate in the cytosol. hypoxanthine phosphoribosyltransferase Hypoxanthine (EC 2.4.2.8), encoded by 196 or 209.
- ATP + H2O + Nicotinate + 5 Phospho alpha D ribose 1 diphosphate -> ADP + Nicotinate D ribonucleotide + Phosphate + Diphosphate in the cytosol. nicotinic acid mononucleotide pyrophosphorylase (EC 6.3.4.21), encoded by 370.
- Nicotinate D ribonucleotide + Diphosphate <-> H + Nicotinate + 5 Phospho alpha D ribose 1 diphosphate in the cytosol. nicotinate phosphoribosyltransferase (EC 2.4.2.11), encoded by 370.
- Orotidine 5 phosphate + Diphosphate <-> Orotate + 5 Phospho alpha D ribose 1 diphosphate in the cytosol. orotate phosphoribosyltransferase (EC 2.4.2.10), encoded by 311.
- S Dihydroorotate + 2 ferredoxin oxidized 24Fe 4S <-> 2 ferredoxin reduced 24Fe 4S + 2 H + Orotate in the cytosol. dihydroorotate dehydrogenase (EC 1.3.99.11), encoded by 358 or (318 or 10).
- 5 Phospho alpha D ribose 1 diphosphate + Uracil -> Diphosphate + UMP in the cytosol. uracil phosphoribosyltransferase (EC 2.4.2.9), encoded by 313.
- ATP + UMP <-> ADP + UDP in the cytosol. UMP kinase (EC 2.7.4.14, 2.7.4.22, 2.7.4.4), encoded by 105.
- ATP + UMP -> ADP + UDP in the cytosol. uridylate kinase UMP, encoded by 61.
- alpha D Ribose 5 phosphate + Uracil -> H2O + Pseudouridine 5 phosphate in the cytosol. pseudouridylate synthase (EC 4.2.1.70), encoded by (207 or 281 or 112) or 359.
- ATP + CMP <-> ADP + CDP in the cytosol. cytidylate kinase CMP (EC 2.7.4.14), encoded by 105.
- ATP + CDP <-> ADP + CTP in the cytosol. nucleoside diphosphate kinase ATPCDP (EC 2.7.4.6), encoded by 68.
- CTP + H2O -> CMP + H + Diphosphate in the cytosol. Nucleoside triphosphate pyrophosphorylase ctp (EC 3.6.1.65, 3.6.1.8, 3.6.1.9), encoded by 409.
- CTP + Reduced thioredoxin -> dCTP + H2O + Oxidized thioredoxin in the cytosol. ribonucleoside triphosphate reductase CTP (EC 1.17.4.2), encoded by 52 or 364.
- ATP + dCDP <-> ADP + dCTP in the cytosol. nucleoside diphosphate kinase ATPdCDP (EC 2.7.4.6), encoded by 68.
- dCTP + H2O -> dCMP + H + Diphosphate in the cytosol. dCTP diphosphatase (EC 3.6.1.12), encoded by 409.
- ATP + dCMP <-> ADP + dCDP in the cytosol. cytidylate kinase dCMP (EC 2.7.4.14), encoded by 105.
- dCMP + H + H2O -> dUMP + Ammonium in the cytosol. dCMP deaminase (EC 3.5.4.12), encoded by 76.
- dUMP + FADH2 + 5 10 Methylenetetrahydrofolate -> dTMP + FAD + 5 6 7 8 Tetrahydrofolate in the cytosol. Thymidylate synthase FAD, encoded by 381.
- ATP + dTMP <-> ADP + dTDP in the cytosol. dTMP kinase (EC 2.7.4.9), encoded by 202.
- ATP + dTDP <-> ADP + dTTP in the cytosol. nucleoside diphosphate kinase ATPdTDP (EC 2.7.4.6), encoded by 68.
- dTTP + D Glucose 1 phosphate + H -> dTDPglucose + Diphosphate in the cytosol. glucose 1 phosphate thymidylyltransferase (EC 2.7.7.24), encoded by 121 or 122.
- dTTP + H2O -> dTMP + H + Diphosphate in the cytosol. Nucleoside triphosphate pyrophosphorylase dttp (EC 3.6.1.19, 3.6.1.9), encoded by 409.
- dUMP + 5 10 Methylenetetrahydrofolate -> 7 8 Dihydrofolate + dTMP in the cytosol. thymidylate synthase (EC 2.1.1.45), encoded by 214.
- ATP + dUMP -> ADP + dUDP in the cytosol. uridylate kinase dUMP, encoded by 61.
- ATP + dUDP <-> ADP + dUTP in the cytosol. nucleoside diphosphate kinase ATPdUDP (EC 2.7.4.6), encoded by 68.
- dUTP + H2O -> dUMP + H + Diphosphate in the cytosol. dUTP diphosphatase (EC 3.6.1.23), encoded by 78.
- CDP + Reduced thioredoxin -> dCDP + H2O + Oxidized thioredoxin in the cytosol. ribonucleoside diphosphate reductase CDP (EC 1.17.4.1), encoded by 52 or 428 or 151.
- CMP + H + H2O -> Ammonium + UMP in the cytosol. dCMP deaminase CMP (EC 3.5.4.12), encoded by 76.
- 10 Formyltetrahydrofolate + H2O -> Formate + H + 5 6 7 8 Tetrahydrofolate in the cytosol. formyltetrahydrofolate deformylase (EC 3.5.1.10), encoded by 329.
- dITP + H2O -> dIMP + Diphosphate in the cytosol. dITP pyrophosphatase, encoded by 328.
- 5 Methylthioadenosine + Phosphate -> 5 Methylthio 5 deoxy D ribose 1 phosphate + Adenine in the cytosol. 5 methylthioadenosine phosphorylase (EC 2.4.2.28), encoded by 117.
- Adenine + H + H2O -> Hypoxanthine + Ammonium in the cytosol. adenine deaminase (EC 3.5.4.2), encoded by 208.
- ATP + GDP <-> ADP + GTP in the cytosol. nucleoside diphosphate kinase ATPGDP (EC 2.7.4.6), encoded by 68.
- ATP + UDP <-> ADP + UTP in the cytosol. nucleoside diphosphate kinase ATPUDP (EC 2.7.4.6), encoded by 68.
- ATP + Ammonium + UTP -> ADP + CTP + 2 H + Phosphate in the cytosol. CTP synthase NH3 (EC 6.3.4.2), encoded by 366.
- ATP + L Glutamine + H2O + UTP -> ADP + CTP + L Glutamate + 2 H + Phosphate in the cytosol. CTP synthase glutamine (EC 6.3.4.2), encoded by 366.
- H2O + UTP -> H + Diphosphate + UMP in the cytosol. Nucleoside triphosphate pyrophosphorylase utp (EC 3.6.1.8, 3.6.1.9), encoded by 409.
- Reduced thioredoxin + UTP -> dUTP + H2O + Oxidized thioredoxin in the cytosol. ribonucleoside triphosphate reductase UTP (EC 1.17.4.2), encoded by 52 or 364.
- GTP + H2O -> GMP + H + Diphosphate in the cytosol. Nucleoside triphosphate pyrophosphorylase gtp (EC 3.6.1.-, 3.6.1.8, 3.6.1.9), encoded by 409.
- ATP + H2O -> AMP + H + Diphosphate in the cytosol. Nucleoside triphosphate pyrophosphorylase atp (EC 3.6.1.8, 3.6.1.9), encoded by 409.
- GTP + H2O -> Guanosine + Inorganic triphosphate in the cytosol. Nucleoside triphosphate tripolyhydrolase (EC 3.1.5.1), encoded by 128 or 500.
- AMP + Inorganic triphosphate <-> ADP + Diphosphate in the cytosol. adenylate kinase Inorganic triphosphate (EC 2.7.4.3), encoded by 111.
- H + Orotidine 5 phosphate -> CO2 + UMP in the cytosol. orotidine 5 phosphate decarboxylase (EC 4.1.1.23), encoded by 6.
- ADP + Reduced thioredoxin -> dADP + H2O + Oxidized thioredoxin in the cytosol. ribonucleoside diphosphate reductase ADP (EC 1.17.4.1), encoded by 52 or 428 or 151.
- ATP + dAMP <-> ADP + dADP in the cytosol. deoxyadenylate kinase (EC 2.7.4.11), encoded by 111.
- ATP + dADP <-> ADP + dATP in the cytosol. nucleoside diphosphate kinase ATPdADP (EC 2.7.4.6), encoded by 68.
- dATP + H2O -> dAMP + H + Diphosphate in the cytosol. Nucleoside triphosphate pyrophosphorylase datp (EC 3.6.1.19, 3.6.1.9), encoded by 409.
- GDP + Reduced thioredoxin -> dGDP + H2O + Oxidized thioredoxin in the cytosol. ribonucleoside diphosphate reductase GDP (EC 1.17.4.1), encoded by 52 or 428 or 151.
- ATP + dGDP <-> ADP + dGTP in the cytosol. nucleoside diphosphate kinase ATPdGDP (EC 2.7.4.6), encoded by 68.
- dGTP + H2O -> Deoxyguanosine + Inorganic triphosphate in the cytosol. dGTPase (EC 3.1.5.1), encoded by 128 or 500.
- dGTP + H2O -> dGMP + H + Diphosphate in the cytosol. Nucleoside triphosphate pyrophosphorylase dgtp (EC 3.6.1.-, 3.6.1.19, 3.6.1.9), encoded by 409.
- Reduced thioredoxin + UDP -> dUDP + H2O + Oxidized thioredoxin in the cytosol. ribonucleoside diphosphate reductase UDP (EC 1.17.4.1), encoded by 52 or 428 or 151.
- ATP + Reduced thioredoxin -> dATP + H2O + Oxidized thioredoxin in the cytosol. ribonucleoside triphosphate reductase ATP (EC 1.17.4.2), encoded by 52 or 364.
- GTP + Reduced thioredoxin -> dGTP + H2O + Oxidized thioredoxin in the cytosol. ribonucleoside triphosphate reductase GTP (EC 1.17.4.2), encoded by 52 or 364.
- ATP + Thymidine -> ADP + dTMP + H in the cytosol. thymidine kinase ATPthymidine (EC 2.7.1.21), encoded by 202.
- H2O + XTP -> H + Diphosphate + Xanthosine 5 phosphate in the cytosol. XTP pyrophosphatase, encoded by 328.

Subsystem: Nucleotide Metabolism